A compound

Properties
* Formula: C32H57N5O9
* Exact mass: 655.4156
* Mol weight: 655.82

Name of this compound: Globomycin
KEGG compound C01700

Cross-references
* CAS: 67076-74-8
* PubChem: 4840
* ChEBI: 5387
* KNApSAcK: C00018183
* NIKKAJI: J152.174H
